TREM2 in Neurodegenerative Disorders: Mutation Spectrum, Pathophysiology, and Therapeutic Targeting
TREM2 in Neurodegenerative Disorders: Mutation Spectrum, Pathophysiology, and Therapeutic Targeting. Hyewon Yang, et al. Int J Mol Sci. 2025 Aug;26(15). PMC12346578, F5

TREM2 signaling pathway

Text mining of the figure suggests these Homo sapiens genes: ADAM10, ADAM17, SYK
